EC 3.1.1.85: pimeloyl-[acyl-carrier protein] methyl ester esterase

Reaction catalysed:
- 6-carboxyhexanoyl-[ACP] methyl ester + H2O = 6-carboxyhexanoyl-[ACP] + methanol + H(+)
Comments:
- Involved in biotin biosynthesis in Gram-negative bacteria.
- The enzyme exhibits carboxylesterase activity, particularly toward substrates with short acyl chains.
- Even though the enzyme can interact with coenzyme A thioesters, the in vivo role of the enzyme is to hydrolyze the methyl ester of pimeloyl-[acyl carrier protein], terminating the part of the biotin biosynthesis pathway that is catalyzed by the fatty acid elongation enzymes.
Class: Hydrolases (EC 3.-.-.-) > Acting on ester bonds (EC 3.1.-.-) > Carboxylic ester hydrolases (EC 3.1.1.-)
Rhea reactions: 6-carboxyhexanoyl-[ACP] methyl ester + H2O = 6-carboxyhexanoyl-[ACP] + methanol + H(+) (RHEA:42700)
Pathways recorded on its proteins:
- Cofactor biosynthesis; biotin biosynthesis (106)

Swiss-Prot proteins (106 in 106 organisms):
- Aeromonas hydrophila subsp. hydrophila (strain ATCC 7966 / DSM 30187 / BCRC 13018 / CCUG 14551 / JCM 1027 / KCTC 2358 / NCIMB 9240 / NCTC 8049): bioH (A0KF11)
- Aeromonas salmonicida (strain A449): bioH (A4ST17)
- Aliivibrio fischeri (strain ATCC 700601 / ES114) (Vibrio fischeri): bioH (Q5E8N3)
- Aliivibrio fischeri (strain MJ11) (Vibrio fischeri): bioH (B5FFE9)
- Aliivibrio salmonicida (strain LFI1238) (Vibrio salmonicida (strain LFI1238)): bioH (B6EPQ0)
- Aromatoleum aromaticum (strain DSM 19018 / LMG 30748 / EbN1) (Azoarcus sp. (strain EbN1)): bioH (Q5NZF6)
- Buchnera aphidicola subsp. Baizongia pistaciae (strain Bp): bioH (Q89A54)
- Chromobacterium violaceum (strain ATCC 12472 / DSM 30191 / JCM 1249 / CCUG 213 / NBRC 12614 / NCIMB 9131 / NCTC 9757 / MK): bioH (Q7NPW5)
- Citrobacter koseri (strain ATCC BAA-895 / CDC 4225-83 / SGSC4696): bioH (A8AQW5)
- Cronobacter sakazakii (strain ATCC BAA-894) (Enterobacter sakazakii): bioH (A7MGD2)
- Edwardsiella ictaluri (strain 93-146): bioH (C5BGT3)
- Escherichia coli (strain 55989 / EAEC): bioH (B7L4T9)
- Escherichia coli (strain ATCC 8739 / DSM 1576 / NBRC 3972 / NCIMB 8545 / WDCM 00012 / Crooks): bioH (B1IP53)
- Escherichia coli (strain K12 / DH10B): bioH (B1X758)
- Escherichia coli (strain K12 / MC4100 / BW2952): bioH (C4ZUR7)
- Escherichia coli (strain K12): bioH (P13001)
- Escherichia coli (strain SE11): bioH (B6I2X6)
- Escherichia coli (strain SMS-3-5 / SECEC): bioH (B1LHL2)
- Escherichia coli (strain UTI89 / UPEC): bioH (Q1R5M2)
- Escherichia coli O127:H6 (strain E2348/69 / EPEC): bioH (B7UKB7)
- Escherichia coli O139:H28 (strain E24377A / ETEC): bioH (A7ZSU1)
- Escherichia coli O157:H7: bioH (Q8X716)
- Escherichia coli O157:H7 (strain EC4115 / EHEC): bioH (B5YTW3)
- Escherichia coli O17:K52:H18 (strain UMN026 / ExPEC): bioH (B7NE17)
- Escherichia coli O1:K1 / APEC: bioH (A1AGT6)
- Escherichia coli O45:K1 (strain S88 / ExPEC): bioH (B7MDN8)
- Escherichia coli O6:H1 (strain CFT073 / ATCC 700928 / UPEC): bioH (Q8FCT4)
- Escherichia coli O6:K15:H31 (strain 536 / UPEC): bioH (Q0TC55)
- Escherichia coli O7:K1 (strain IAI39 / ExPEC): bioH (B7NMH7)
- Escherichia coli O8 (strain IAI1): bioH (B7M1W8)
- Escherichia coli O81 (strain ED1a): bioH (B7N145)
- Escherichia coli O9:H4 (strain HS): bioH (A8A5M0)
- Escherichia fergusonii (strain ATCC 35469 / DSM 13698 / CCUG 18766 / IAM 14443 / JCM 21226 / LMG 7866 / NBRC 102419 / NCTC 12128 / CDC 0568-73): bioH (B7LSB5)
- Hamiltonella defensa subsp. Acyrthosiphon pisum (strain 5AT): bioH (C4K407)
- Idiomarina loihiensis (strain ATCC BAA-735 / DSM 15497 / L2-TR): bioH (Q5QZC0)
- Klebsiella pneumoniae subsp. pneumoniae (strain ATCC 700721 / MGH 78578): bioH (A6TF35)
- Klebsiella variicola (strain 342) (Klebsiella pneumoniae): bioH (B5XTS4)
- Legionella pneumophila (strain Corby): bioH (A5IBW4)
- Legionella pneumophila (strain Lens): bioH (Q5WW99)
- Legionella pneumophila (strain Paris): bioH (Q5X590)
- Legionella pneumophila subsp. pneumophila (strain Philadelphia 1 / ATCC 33152 / DSM 7513): bioH (Q5ZVG6)
- Methylococcus capsulatus (strain ATCC 33009 / NCIMB 11132 / Bath): bioH (Q609V0)
- Neisseria gonorrhoeae (strain ATCC 700825 / FA 1090): bioH (Q5F641)
- Neisseria meningitidis serogroup A / serotype 4A (strain DSM 15465 / Z2491): bioH (Q9JSN0)
- Neisseria meningitidis serogroup B (strain ATCC BAA-335 / MC58): bioH (Q9K197)
- Neisseria meningitidis serogroup B / serotype 15 (strain H44/76): bioH (E6MWF8)
- Neisseria meningitidis serogroup C / serotype 2a (strain ATCC 700532 / DSM 15464 / FAM18): bioH (A1KRU9)
- Nitrosomonas europaea (strain ATCC 19718 / CIP 103999 / KCTC 2705 / NBRC 14298): bioH (Q82SL8)
- Nitrosospira multiformis (strain ATCC 25196 / NCIMB 11849 / C 71): bioH (Q2Y9Y7)
- Pectobacterium atrosepticum (strain SCRI 1043 / ATCC BAA-672) (Erwinia carotovora subsp. atroseptica): bioH (Q6CZL9)
- Pectobacterium carotovorum subsp. carotovorum (strain PC1): bioH (C6DGH6)
- Photobacterium profundum (strain SS9): bioH (Q6LVQ7)
- Photorhabdus laumondii subsp. laumondii (strain DSM 15139 / CIP 105565 / TT01) (Photorhabdus luminescens subsp. laumondii): bioH (Q7N9V7)
- Proteus mirabilis (strain HI4320): bioH (B4EZM6)
- Pseudoalteromonas atlantica (strain T6c / ATCC BAA-1087): bioH (Q15N09)
- Salmonella agona (strain SL483): bioH (B5F8M6)
- Salmonella arizonae (strain ATCC BAA-731 / CDC346-86 / RSK2980): bioH (A9MMB5)
- Salmonella choleraesuis (strain SC-B67): bioH (Q57IW5)
- Salmonella dublin (strain CT_02021853): bioH (B5FJT1)
- Salmonella enteritidis PT4 (strain P125109): bioH (B5R369)
- Salmonella gallinarum (strain 287/91 / NCTC 13346): bioH (B5R7K5)
- Salmonella heidelberg (strain SL476): bioH (B4TKT6)
- Salmonella newport (strain SL254): bioH (B4SVL3)
- Salmonella paratyphi A (strain AKU_12601): bioH (B5BHG7)
- Salmonella paratyphi A (strain ATCC 9150 / SARB42): bioH (Q5PLY8)
- Salmonella paratyphi C (strain RKS4594): bioH (C0Q0I5)
- Salmonella typhi: bioH (Q8Z221)
- Salmonella typhimurium (strain LT2 / SGSC1412 / ATCC 700720): bioH (Q8ZLI9)
- Serratia marcescens: bioH (Q8GHL1)
- Serratia proteamaculans (strain 568): bioH (A8GKT5)
- Shewanella oneidensis (strain ATCC 700550 / JCM 31522 / CIP 106686 / LMG 19005 / NCIMB 14063 / MR-1): bioH (Q8E8N6)
- Shewanella sp. (strain MR-7): bioH (Q0HPU6)
- Shewanella woodyi (strain ATCC 51908 / MS32): bioH (B1KM44)
- Shigella boydii serotype 18 (strain CDC 3083-94 / BS512): bioH (B2U3M2)
- Shigella boydii serotype 4 (strain Sb227): bioH (Q31VM0)
- Shigella dysenteriae serotype 1 (strain Sd197): bioH (Q32AM6)
- Shigella flexneri: bioH (Q83PW0)
- Shigella sonnei (strain Ss046): bioH (Q3YWL3)
- Sodalis glossinidius (strain morsitans): bioH (Q2NQH6)
- Stenotrophomonas maltophilia (strain K279a): bioH (B2FLM6)
- Stenotrophomonas maltophilia (strain R551-3): bioH (B4SM83)
- Tolumonas auensis (strain DSM 9187 / NBRC 110442 / TA 4): bioH (C4LA13)
- Vibrio atlanticus (strain LGP32) (Vibrio splendidus (strain Mel32)): bioH (B7VHH1)
- Vibrio campbellii (strain ATCC BAA-1116): bioH (A7MST3)
- Vibrio cholerae serotype O1 (strain ATCC 39315 / El Tor Inaba N16961): bioH (Q9KNL4)
- Vibrio parahaemolyticus serotype O3:K6 (strain RIMD 2210633): bioH (Q87TC2)
- Vibrio vulnificus (strain CMCP6): bioH (Q8DDU4)
- Vibrio vulnificus (strain YJ016): bioH (Q7MPY0)
- Wigglesworthia glossinidia brevipalpis: bioH (Q8D1X1)
- Xanthomonas campestris pv. campestris (strain 8004): bioH (Q4UZP1)
- Xanthomonas campestris pv. campestris (strain ATCC 33913 / DSM 3586 / NCPPB 528 / LMG 568 / P 25): bioH (Q8PDF3)
- Xanthomonas campestris pv. campestris (strain B100): bioH (B0RMQ9)
- Xanthomonas citri pv. citri (strain 306): bioH (Q8PQE0)
- Xanthomonas oryzae pv. oryzae (strain KACC10331 / KXO85): bioH (Q5H6D1)
- Xanthomonas oryzae pv. oryzae (strain MAFF 311018): bioH (Q2P907)
- Xylella fastidiosa (strain 9a5c): bioH (Q9PDM3)
- Xylella fastidiosa (strain M12): bioH (B0U6I9)
- Xylella fastidiosa (strain M23): bioH (B2I9H6)
- Xylella fastidiosa (strain Temecula1 / ATCC 700964): bioH (Q87DT3)
- Yersinia enterocolitica serotype O:8 / biotype 1B (strain NCTC 13174 / 8081): bioH (A1JSF8)
- Yersinia pestis: bioH (Q74Y45)
- Yersinia pestis bv. Antiqua (strain Angola): bioH (A9R4D0)
- Yersinia pseudotuberculosis serotype I (strain IP32953): bioH (Q664J8)
- Yersinia pseudotuberculosis serotype IB (strain PB1/+): bioH (B2K5V7)
- Yersinia pseudotuberculosis serotype O:1b (strain IP 31758): bioH (A7FNV8)
- Yersinia pseudotuberculosis serotype O:3 (strain YPIII): bioH (B1JHZ5)
